pinoresinol
Homo sapiens, Comparative Toxicogenomics Database, MeSH C103298

Pinoresinol results in decreased expression of protein:
- ACACA, FASN, SREBF1 (PMID 31610126)

Pinoresinol results in decreased secretion of protein:
- TNF (PMID 29740324)

Interactions in context:
- [loliolide co-treated with pinoresinol] results in decreased expression of ACACA protein (PMID 31610126)
- [loliolide co-treated with pinoresinol] results in decreased expression of FASN protein (PMID 31610126)
- pinoresinol results in increased ubiquitination of and results in increased degradation of and results in decreased expression of NR1H2 protein (PMID 31610126)
- pinoresinol results in increased ubiquitination of and results in increased degradation of and results in decreased expression of NR1H3 protein (PMID 31610126)
- [loliolide co-treated with pinoresinol] results in decreased expression of SREBF1 protein (PMID 31610126)

Effects on cell and tissue processes:
- pinoresinol results in increased negative regulation of inflammatory response to antigenic stimulus, in Neutrophils (PMID 29740324)
